Mammalian target of rapamycin (mTOR) pathway showing the role of tuberous sclerosis complex 1 (TSC1; hamartin) and TSC2 (tuberin) proteins
Renal Epithelioid Angiomyolipomas: Clinicopathological Features, Diagnosis, and Management. KATHRINE S. RALLIS, et al. Cancer Diagn Progn. 2025;5(6). PMC12577627, F1

The mammalian target of rapamycin (mTOR) pathway showing the role of tuberous sclerosis complex 1 (TSC1; hamartin) and TSC2 (tuberin) proteins. mTORC1, Mammalian target of rapamycin complex 1; VEGF, vascular endothelial growth factor receptor. Adapted from (63)

Automatic matches of the figure's words to Homo sapiens gene names (unchecked): PDK1, PTEN, TSC2, RHEB, TSC1, MTOR, CDK1, HIF1A, EIF4E
